HU 211
Homo sapiens, Comparative Toxicogenomics Database, MeSH C062018

HU 211 results in increased phosphorylation of protein:
- MAPK1, MAPK3 (PMID 19509271)

HU 211 results in increased activity of protein:
- CASP3 (PMID 19509271)

HU 211 results in increased activity of:
- CNR1 (PMID 10871313)

HU 211 results in decreased phosphorylation of protein:
- GSK3B (PMID 19509271)

HU 211 results in increased expression of mRNA:
- NUPR1 (PMID 19509271)

HU 211 results in increased cleavage of protein:
- PARP1 (PMID 19509271)

Interactions in context:
- HU 211 results in decreased phosphorylation of and results in decreased activity of AKT1 protein (PMID 19509271)
- CNR1 results in increased susceptibility to HU 211 (PMID 19509271)
- HU 211 binds to and results in increased activity of CNR1 protein (PMID 16438957)
- Pertussis Toxin inhibits the reaction [HU 211 results in increased activity of CNR1] (PMID 10871313)
- Rimonabant inhibits the reaction [HU 211 results in increased activity of CNR1] (PMID 10871313)
- NUPR1 results in increased susceptibility to HU 211 (PMID 19509271)
- AM 251 inhibits the reaction [HU 211 results in increased cleavage of PARP1 protein] (PMID 19509271)

Effects on cell and tissue processes:
- [HU 211 results in decreased cellular response to amyloid-beta] which results in decreased cell death, in Neurons, Cell Line, Tumor (PMID 31104297)
- HU 211 results in decreased cellular response to amyloid-beta, in Neurons, Cell Line, Tumor (PMID 31104297)
- HU 211 inhibits the reaction [[TNF protein affects regulation of membrane permeability] which results in increased transepithelial transport], in Lung, Epithelial Cells, Cell Line, Tumor (PMID 27641813)
